A compound

## Properties
  Formula: C11H16N5O8P(C5H8O6PR)n(C5H8O6PR)n

## Reactions
  S-Adenosyl-L-methionine + rRNA <=> S-Adenosyl-L-homocysteine + this compound (R07233, EC 2.1.1.187, 2.1.1.188)

The compound described above: rRNA containing N1-methylguanine
KEGG compound C04152

## Comment
  Generic compound in reaction hierarchy

## Cross-references
  PubChem: 6836
  ChEBI: 18166
